Organism: Homo sapiens
Source: PhosphoSitePlus regulatory sites

Modified sites with a known effect (6):
- S105 phosphorylation: AYTPPPVsPRFSFPG | domain GATA-N | function: protein degradation | process: cell differentiation, inhibited; cell growth, induced | PMID 21447557
- K256 ubiquitylation: GINRPLIkPQRRLSA | function: protein degradation; ubiquitination | note: negatively modulated cardiomyocyte hypertrophy | PMID 35659652
- S262 phosphorylation: IKPQRRLsASRRVGL | function: activity, induced; molecular association, regulation | process: transcription, induced | other binding: DNA (induced) | PMID 16109788; 26946174
- K312 acetylation: PRPLAMRkEGIQTRK | function: protein stabilization | process: cell growth, induced; apoptosis, inhibited; transcription, induced | PMID 29590644
- K327 acetylation: RKPKNLNkSKTPAAP | process: apoptosis, inhibited; transcription, induced | PMID 32239217
- K329 acetylation: PKNLNKSkTPAAPSG | process: apoptosis, inhibited; transcription, induced | PMID 32239217

Protein: GATA4 (GATA binding protein 4)
Protein type: Motility/polarity/chemotaxis; Transcription factor
UniProt: P43694
